Reaction: Palmitoleoyl-CoA + Palmitoyllysophosphatidylcholine <-> Coenzyme A + 1-Palmitoyl-2-palmitoleoyl-sn-glycero-3-phosphocholine (SABIO-RK)

Saccharomyces cerevisiae: 1-acylglycerophosphocholine O-acyltransferase (EC 2.3.1.23), ALE1 (Q08548). Source: Identification of a novel lysophospholipid acyltransferase in Saccharomyces cerevisiae (PMID 17726007).
  Palmitoleoyl-CoA + Palmitoyllysophosphatidylcholine => 1-Palmitoyl-2-palmitoleoyl-sn-glycero-3-phosphocholine + Coenzyme A; rate law Michaelis-Menten; recombinant; pH 7.4, 28 °C; Km(Palmitoleoyl-CoA) 2.1e-05 M, concentration(unknown compound) 0.03 mg/ml, Vmax 2.367e-06 mol s^-1 g^-1, concentration(Palmitoyllysophosphatidylcholine) 5e-05 M, concentration(Palmitoleoyl-CoA) 1e-06 to 0.00011 M, Vmax/Km(Palmitoleoyl-CoA) 1150 s^-1 g^-1